Effect of ISO on WT B1-AR compartmentalization in ARVMs
Novel Paradigms Governing β1-Adrenergic Receptor Trafficking in Primary Adult Rat Cardiac Myocytes. Mohammed M. Nooh, et al. Mol Pharmacol. 2018 Aug;94(2):862-875. PMC6022806, F6

Effect of ISO on WT β1-AR compartmentalization in ARVMs. (A) In naive no ISO ARVMs, WT β1-AR are confined to the surface plasmalemmal membrane. In this compartment, the β1-AR associates with the PDZ protein SAP97 via its type-1 PDZ. SAP97 in turn binds to the AKAP5/PKA () complex. (B) Exposing ARVMs to ISO activated the β1-AR signaling pathway and increased cAMP, which in turn activated PKA bound to the β1-AR microdomain. The activated catalytic subunits of PKA phosphorylate many proteins including the β1-AR on Ser312, L-type calcium channels (LTCCs) and many others. In conditions associated with chronic ISO, the agonist-activated β1-AR translocated away from the SAP97/AKAP5/PKA complex on the surface membrane to punctate invaginations that appear to correspond to T-tubules by an, as yet, undetermined mechanism. (C) Our results show that under chronic ISO conditions, the β1-AR resides exclusively in these intracellular structures that overlap with the T-tubule-specific dye Di-8 ANEPPS. (D) Upon replacing ISO with the β-blocker ALP, internal β1-AR recycled in a type-1 PDZ- and phospho-Ser312-dependent manner from their intracellular compartment to the surface plasmalemmal membrane to restore the organization depicted in the no ISO condition shown in (A). RyR, Ryanodine receptors.
